One subsystem of iUMN146_1321, a genome-scale metabolic model of Escherichia coli UM146: 325 reactions and 231 genes (part 2 of 2).

170. Inosine transport in via proton symport (periplasm)
   H+ [periplasm] + Inosine [periplasm] → H+ [cytosol] + Inosine [cytosol]
   Genes: UM146_01690

171. Inosine transport in via proton symport (periplasm)
   H+ [periplasm] + Inosine [periplasm] ⇌ H+ [cytosol] + Inosine [cytosol]
   Genes: UM146_04595

172. L-leucine transport via ABC system (periplasm)
   ATP [cytosol] + H2O [cytosol] + L-Leucine [periplasm] → ADP [cytosol] + H+ [cytosol] + L-Leucine [cytosol] + Phosphate [cytosol]
   Genes: (livF [UM146_17360] and livG [UM146_17365] and UM146_17375 and UM146_17395 and livM [UM146_17370]) or (livF [UM146_17360] and livG [UM146_17365] and UM146_17375 and UM146_17380 and livM [UM146_17370])

173. L-leucine reversible transport via proton symport (periplasm)
   H+ [periplasm] + L-Leucine [periplasm] ⇌ H+ [cytosol] + L-Leucine [cytosol]
   Genes: UM146_15355

174. Isethionate transport via ABC system (periplasm)
   ATP [cytosol] + H2O [cytosol] + Isethionic acid [periplasm] → ADP [cytosol] + H+ [cytosol] + Isethionic acid [cytosol] + Phosphate [cytosol]
   Genes: (tauA [UM146_15535] and tauB [UM146_15530] and UM146_15525) or (ssuA and ssuB [UM146_12880] and ssuC [UM146_12875])

175. KDO(2)-lipid IV A transport via ABC system (periplasm)
   ATP [cytosol] + H2O [cytosol] + KDO(2)-lipid IV(A) [cytosol] → ADP [cytosol] + H+ [cytosol] + KDO(2)-lipid IV(A) [periplasm] + Phosphate [cytosol]
   Genes: UM146_12980

176. Lipoate transport via proton symport (periplasm)
   H+ [periplasm] + Lipoate [periplasm] → H+ [cytosol] + Lipoate [cytosol]

177. Maltohexaose transport via ABC system (periplasm)
   ATP [cytosol] + H2O [cytosol] + Maltohexaose [periplasm] → ADP [cytosol] + H+ [cytosol] + Maltohexaose [cytosol] + Phosphate [cytosol]
   Genes: malE [UM146_20285] and malF [UM146_20280] and malG [UM146_20275] and UM146_20295

178. Maltopentaose transport via ABC system (periplasm)
   ATP [cytosol] + H2O [cytosol] + Maltopentaose [periplasm] → ADP [cytosol] + H+ [cytosol] + Maltopentaose [cytosol] + Phosphate [cytosol]
   Genes: malE [UM146_20285] and malF [UM146_20280] and malG [UM146_20275] and UM146_20295

179. Maltotriose transport via ABC system (periplasm), EC 3.6.3
   ATP [cytosol] + H2O [cytosol] + Maltotriose [periplasm] → ADP [cytosol] + H+ [cytosol] + Maltotriose [cytosol] + Phosphate [cytosol]
   Genes: malE [UM146_20285] and malF [UM146_20280] and malG [UM146_20275] and UM146_20295

180. Maltotetraose transport via ABC system (periplasm), EC 3.6.3
   ATP [cytosol] + H2O [cytosol] + Maltotetraose [periplasm] → ADP [cytosol] + H+ [cytosol] + Maltotetraose [cytosol] + Phosphate [cytosol]
   Genes: malE [UM146_20285] and malF [UM146_20280] and malG [UM146_20275] and UM146_20295

181. Maltose transport via ABC system (periplasm), EC 3.6.3.19
   ATP [cytosol] + H2O [cytosol] + Maltose [periplasm] → ADP [cytosol] + H+ [cytosol] + Maltose [cytosol] + Phosphate [cytosol]
   Genes: malE [UM146_20285] and malF [UM146_20280] and malG [UM146_20275] and UM146_20295

182. Maltose transport via PEP:Pyr PTS (periplasm)
   Maltose [periplasm] + Phosphoenolpyruvate [cytosol] → Maltose 6'-phosphate [cytosol] + Pyruvate [cytosol]
   Genes: UM146_04535 and UM146_09050 and UM146_04545 and UM146_04540

183. Methanol reversible transport via diffusion (periplasm)
   Methanol [periplasm] ⇌ Methanol [cytosol]
   Genes: none (spontaneous)

184. Mannose-6-phosphate transport via phosphate antiport (periplasm)
   D-Mannose 6-phosphate [periplasm] + 2 Phosphate [cytosol] → D-Mannose 6-phosphate [cytosol] + 2 Phosphate [periplasm]
   Genes: uhpT [UM146_18540]

185. D-mannose transport via PEP:Pyr PTS (periplasm)
   D-Mannose [periplasm] + Phosphoenolpyruvate [cytosol] → D-Mannose 6-phosphate [cytosol] + Pyruvate [cytosol]
   Genes: UM146_08085 and UM146_08080 and UM146_08075 and UM146_04545 and UM146_04540

186. D-methionine transport via ABC system (periplasm)
   ATP [cytosol] + H2O [cytosol] + D-Methionine [periplasm] → ADP [cytosol] + H+ [cytosol] + D-Methionine [cytosol] + Phosphate [cytosol]
   Genes: UM146_23800 and metN [UM146_23805] and metQ [UM146_23795]

187. L-Lyxose transport via proton symport (periplasm)
   H+ [periplasm] + L-Lyxose [periplasm] → H+ [cytosol] + L-Lyxose [cytosol]
   Genes: UM146_19765

188. L-methionine S-oxide transport via ABC system (periplasm)
   ATP [cytosol] + H2O [cytosol] + L-Methionine Sulfoxide [periplasm] → ADP [cytosol] + H+ [cytosol] + L-Methionine Sulfoxide [cytosol] + Phosphate [cytosol]

189. Melibiose transport in via antiport (periplasm)
   H+ [periplasm] + Melibiose [cytosol] → H+ [cytosol] + Melibiose [periplasm]
   Genes: UM146_09380

190. Mannitol transport via PEP:Pyr PTS (periplasm)
   D-Mannitol [periplasm] + Phosphoenolpyruvate [cytosol] → D-Mannitol 1-phosphate [cytosol] + Pyruvate [cytosol]
   Genes: UM146_18140 and UM146_04545 and UM146_04540

191. D-Malate transport via proton symport (2 H) (periplasm)
   2 H+ [periplasm] + D-Malate [periplasm] → 2 H+ [cytosol] + D-Malate [cytosol]
   Genes: UM146_17795

192. Manganese (Mn+2) transport in via proton symport (periplasm)
   H+ [periplasm] + Manganese [periplasm] → H+ [cytosol] + Manganese [cytosol]
   Genes: UM146_04640

193. L-methionine R-oxide transport via ABC system (periplasm)
   ATP [cytosol] + H2O [cytosol] + L-methionine-R-sulfoxide [periplasm] → ADP [cytosol] + H+ [cytosol] + L-methionine-R-sulfoxide [cytosol] + Phosphate [cytosol]

194. Methanesulfonate transport via ABC system (periplasm)
   ATP [cytosol] + H2O [cytosol] + Methanesulfonate [periplasm] → ADP [cytosol] + H+ [cytosol] + Methanesulfonate [cytosol] + Phosphate [cytosol]
   Genes: ssuA and ssuB [UM146_12880] and ssuC [UM146_12875]

195. L-methionine transport via ABC system (periplasm)
   ATP [cytosol] + H2O [cytosol] + L-Methionine [periplasm] → ADP [cytosol] + H+ [cytosol] + L-Methionine [cytosol] + Phosphate [cytosol]
   Genes: UM146_23800 and metN [UM146_23805] and metQ [UM146_23795]

196. Nicotinic acid uptake (periplasm)
   Nicotinate [periplasm] → Nicotinate [cytosol]

197. NMN permease (periplasm)
   NMN [periplasm] → NMN [cytosol]
   Genes: UM146_13900

198. NMN transport via NMN glycohydrolase (periplasm), EC 3.2.2.14
   H2O [cytosol] + NMN [periplasm] → H+ [cytosol] + Nicotinamide [cytosol] + Alpha-D-Ribose 5-phosphate [cytosol]

199. Orotate transport via proton symport (2 H) (periplasm)
   2 H+ [periplasm] + Orotate [periplasm] → 2 H+ [cytosol] + Orotate [cytosol]
   Genes: UM146_17795

200. Phosphatidate transport via ABC system (n-C12:0, periplasm)
   ATP [cytosol] + H2O [cytosol] + 1,2-didodecanoyl-sn-glycerol 3-phosphate [cytosol] → ADP [cytosol] + H+ [cytosol] + 1,2-didodecanoyl-sn-glycerol 3-phosphate [periplasm] + Phosphate [cytosol]
   Genes: UM146_12980

201. Phosphatidate transport via ABC system (n-C14:0, periplasm)
   ATP [cytosol] + H2O [cytosol] + 1,2-ditetradecanoyl-sn-glycerol 3-phosphate [cytosol] → ADP [cytosol] + H+ [cytosol] + 1,2-ditetradecanoyl-sn-glycerol 3-phosphate [periplasm] + Phosphate [cytosol]
   Genes: UM146_12980

202. Phosphatidate transport via ABC system (n-C14:1, periplasm)
   ATP [cytosol] + H2O [cytosol] + 1,2-ditetradec-7-enoyl-sn-glycerol 3-phosphate [cytosol] → ADP [cytosol] + H+ [cytosol] + 1,2-ditetradec-7-enoyl-sn-glycerol 3-phosphate [periplasm] + Phosphate [cytosol]
   Genes: UM146_12980

203. Phosphatidate transport via ABC system (n-C16:0, periplasm)
   ATP [cytosol] + H2O [cytosol] + 1,2-dihexadecanoyl-sn-glycerol 3-phosphate [cytosol] → ADP [cytosol] + H+ [cytosol] + 1,2-dihexadecanoyl-sn-glycerol 3-phosphate [periplasm] + Phosphate [cytosol]
   Genes: UM146_12980

204. Phosphatidate transport via ABC system (n-C16:1, periplasm)
   ATP [cytosol] + H2O [cytosol] + 1,2-dihexadec-9-enoyl-sn-glycerol 3-phosphate [cytosol] → ADP [cytosol] + H+ [cytosol] + 1,2-dihexadec-9-enoyl-sn-glycerol 3-phosphate [periplasm] + Phosphate [cytosol]
   Genes: UM146_12980

205. Phosphatidate transport via ABC system (n-C18:0, periplasm)
   ATP [cytosol] + H2O [cytosol] + 1,2-dioctadecanoyl-sn-glycerol 3-phosphate [cytosol] → ADP [cytosol] + H+ [cytosol] + 1,2-dioctadecanoyl-sn-glycerol 3-phosphate [periplasm] + Phosphate [cytosol]
   Genes: UM146_12980

206. Phosphatidate transport via ABC system (n-C18:1, periplasm)
   ATP [cytosol] + H2O [cytosol] + 1,2-dioctadec-11-enoyl-sn-glycerol 3-phosphate [cytosol] → ADP [cytosol] + H+ [cytosol] + 1,2-dioctadec-11-enoyl-sn-glycerol 3-phosphate [periplasm] + Phosphate [cytosol]
   Genes: UM146_12980

207. Phenylacetaldehyde reversible transport via proton symport (periplasm)
   H+ [periplasm] + Phenylacetaldehyde [periplasm] ⇌ H+ [cytosol] + Phenylacetaldehyde [cytosol]

208. Phosphatidylethanolamine transport via ABC system (n-C12:0, periplasm)
   ATP [cytosol] + H2O [cytosol] + Phosphatidylethanolamine (didodecanoyl, n-C12:0) [cytosol] → ADP [cytosol] + H+ [cytosol] + Phosphatidylethanolamine (didodecanoyl, n-C12:0) [periplasm] + Phosphate [cytosol]
   Genes: UM146_12980

209. Phosphatidylethanolamine transport via ABC system (n-C14:0, periplasm)
   ATP [cytosol] + H2O [cytosol] + Phosphatidylethanolamine (ditetradecanoyl, n-C14:0) [cytosol] → ADP [cytosol] + H+ [cytosol] + Phosphatidylethanolamine (ditetradecanoyl, n-C14:0) [periplasm] + Phosphate [cytosol]
   Genes: UM146_12980

210. Phosphatidylethanolamine transport via ABC system (n-C14:1, periplasm)
   ATP [cytosol] + H2O [cytosol] + Phosphatidylethanolamine (ditetradec-7-enoyl, n-C14:1) [cytosol] → ADP [cytosol] + H+ [cytosol] + Phosphatidylethanolamine (ditetradec-7-enoyl, n-C14:1) [periplasm] + Phosphate [cytosol]
   Genes: UM146_12980

211. Phosphatidylethanolamine transport via ABC system (n-C16:0, periplasm)
   ATP [cytosol] + H2O [cytosol] + Phosphatidylethanolamine (dihexadecanoyl, n-C16:0) [cytosol] → ADP [cytosol] + H+ [cytosol] + Phosphatidylethanolamine (dihexadecanoyl, n-C16:0) [periplasm] + Phosphate [cytosol]
   Genes: UM146_12980

212. Phosphatidylethanolamine transport via ABC system (n-C16:1, periplasm)
   ATP [cytosol] + H2O [cytosol] + Phosphatidylethanolamine (dihexadec-9enoyl, n-C16:1) [cytosol] → ADP [cytosol] + H+ [cytosol] + Phosphatidylethanolamine (dihexadec-9enoyl, n-C16:1) [periplasm] + Phosphate [cytosol]
   Genes: UM146_12980

213. Phosphatidylethanolamine transport via ABC system (n-C18:0, periplasm)
   ATP [cytosol] + H2O [cytosol] + Phosphatidylethanolamine (dioctadecanoyl, n-C18:0) [cytosol] → ADP [cytosol] + H+ [cytosol] + Phosphatidylethanolamine (dioctadecanoyl, n-C18:0) [periplasm] + Phosphate [cytosol]
   Genes: UM146_12980

214. Phosphatidylethanolamine transport via ABC system (n-C18:1, periplasm)
   ATP [cytosol] + H2O [cytosol] + Phosphatidylethanolamine (dioctadec-11-enoyl, n-C18:1) [cytosol] → ADP [cytosol] + H+ [cytosol] + Phosphatidylethanolamine (dioctadec-11-enoyl, n-C18:1) [periplasm] + Phosphate [cytosol]
   Genes: UM146_12980

215. Phosphatidylglycerol transport via ABC system (n-C12:0, periplasm)
   ATP [cytosol] + H2O [cytosol] + Phosphatidylglycerol (didodecanoyl, n-C12:0) [cytosol] → ADP [cytosol] + H+ [cytosol] + Phosphatidylglycerol (didodecanoyl, n-C12:0) [periplasm] + Phosphate [cytosol]
   Genes: UM146_12980

216. Phosphatidylglycerol transport via ABC system (n-C14:0, periplasm)
   ATP [cytosol] + H2O [cytosol] + Phosphatidylglycerol (ditetradecanoyl, n-C14:0) [cytosol] → ADP [cytosol] + H+ [cytosol] + Phosphatidylglycerol (ditetradecanoyl, n-C14:0) [periplasm] + Phosphate [cytosol]
   Genes: UM146_12980

217. Phosphatidylglycerol transport via ABC system (n-C14:1, periplasm)
   ATP [cytosol] + H2O [cytosol] + Phosphatidylglycerol (ditetradec-7-enoyl, n-C14:1) [cytosol] → ADP [cytosol] + H+ [cytosol] + Phosphatidylglycerol (ditetradec-7-enoyl, n-C14:1) [periplasm] + Phosphate [cytosol]
   Genes: UM146_12980

218. Phosphatidylglycerol transport via ABC system (n-C16:0, periplasm)
   ATP [cytosol] + H2O [cytosol] + Phosphatidylglycerol (dihexadecanoyl, n-C16:0) [cytosol] → ADP [cytosol] + H+ [cytosol] + Phosphatidylglycerol (dihexadecanoyl, n-C16:0) [periplasm] + Phosphate [cytosol]
   Genes: UM146_12980

219. Phosphatidylglycerol transport via ABC system (n-C16:1, periplasm)
   ATP [cytosol] + H2O [cytosol] + Phosphatidylglycerol (dihexadec-9-enoyl, n-C16:1) [cytosol] → ADP [cytosol] + H+ [cytosol] + Phosphatidylglycerol (dihexadec-9-enoyl, n-C16:1) [periplasm] + Phosphate [cytosol]
   Genes: UM146_12980

220. Phosphatidylglycerol transport via ABC system (n-C18:0, periplasm)
   ATP [cytosol] + H2O [cytosol] + Phosphatidylglycerol (dioctadecanoyl, n-C18:0) [cytosol] → ADP [cytosol] + H+ [cytosol] + Phosphatidylglycerol (dioctadecanoyl, n-C18:0) [periplasm] + Phosphate [cytosol]
   Genes: UM146_12980

221. Phosphatidylglycerol transport via ABC system (n-C18:1, periplasm)
   ATP [cytosol] + H2O [cytosol] + Phosphatidylglycerol (dioctadec-11-enoyl, n-C18:1) [cytosol] → ADP [cytosol] + H+ [cytosol] + Phosphatidylglycerol (dioctadec-11-enoyl, n-C18:1) [periplasm] + Phosphate [cytosol]
   Genes: UM146_12980

222. Protoheme transport via ABC system (periplasm), EC 3.6.3.41
   ATP [cytosol] + H2O [cytosol] + Protoheme [cytosol] → ADP [cytosol] + H+ [cytosol] + Protoheme [periplasm] + Phosphate [cytosol]
   Genes: UM146_05800 and UM146_05805 and UM146_05810 and UM146_05815 and UM146_05820

223. Phosphatidylglycerophosphate transport via ABC system (n-C12:0, periplasm)
   ATP [cytosol] + H2O [cytosol] + Phosphatidylglycerophosphate (didodecanoyl, n-C12:0) [cytosol] → ADP [cytosol] + H+ [cytosol] + Phosphatidylglycerophosphate (didodecanoyl, n-C12:0) [periplasm] + Phosphate [cytosol]
   Genes: UM146_12980

224. L-phenylalanine reversible transport via proton symport (periplasm)
   H+ [periplasm] + L-Phenylalanine [periplasm] ⇌ H+ [cytosol] + L-Phenylalanine [cytosol]
   Genes: UM146_09675 or UM146_23340 or UM146_14635

225. Phosphatidylglycerophosphate transport via ABC system (n-C14:0, periplasm)
   ATP [cytosol] + H2O [cytosol] + Phosphatidylglycerophosphate (ditetradecanoyl, n-C14:0) [cytosol] → ADP [cytosol] + H+ [cytosol] + Phosphatidylglycerophosphate (ditetradecanoyl, n-C14:0) [periplasm] + Phosphate [cytosol]
   Genes: UM146_12980

226. Phosphatidylglycerophosphate transport via ABC system (n-C14:1, periplasm)
   ATP [cytosol] + H2O [cytosol] + Phosphatidylglycerophosphate (ditetradec-7-enoyl, n-C14:1) [cytosol] → ADP [cytosol] + H+ [cytosol] + Phosphatidylglycerophosphate (ditetradec-7-enoyl, n-C14:1) [periplasm] + Phosphate [cytosol]
   Genes: UM146_12980

227. Phosphatidylglycerophosphate transport via ABC system (n-C16:0, periplasm)
   ATP [cytosol] + H2O [cytosol] + Phosphatidylglycerophosphate (dihexadecanoyl, n-C16:0) [cytosol] → ADP [cytosol] + H+ [cytosol] + Phosphatidylglycerophosphate (dihexadecanoyl, n-C16:0) [periplasm] + Phosphate [cytosol]
   Genes: UM146_12980

228. Phosphatidylglycerophosphate transport via ABC system (n-C16:1, periplasm)
   ATP [cytosol] + H2O [cytosol] + Phosphatidylglycerophosphate (dihexadec-9-enoyl, n-C16:1) [cytosol] → ADP [cytosol] + H+ [cytosol] + Phosphatidylglycerophosphate (dihexadec-9-enoyl, n-C16:1) [periplasm] + Phosphate [cytosol]
   Genes: UM146_12980

229. Phosphatidylglycerophosphate transport via ABC system (n-C18:0, periplasm)
   ATP [cytosol] + H2O [cytosol] + Phosphatidylglycerophosphate (dioctadecanoyl, n-C18:0) [cytosol] → ADP [cytosol] + H+ [cytosol] + Phosphatidylglycerophosphate (dioctadecanoyl, n-C18:0) [periplasm] + Phosphate [cytosol]
   Genes: UM146_12980

230. Phosphatidylglycerophosphate transport via ABC system (n-C18:1, periplasm)
   ATP [cytosol] + H2O [cytosol] + Phosphatidylglycerophosphate (dioctadec-11-enoyl, n-C18:1) [cytosol] → ADP [cytosol] + H+ [cytosol] + Phosphatidylglycerophosphate (dioctadec-11-enoyl, n-C18:1) [periplasm] + Phosphate [cytosol]
   Genes: UM146_12980

231. Pantothenate sodium symporter (periplasm)
   Sodium [periplasm] + (R)-Pantothenate [periplasm] → Sodium [cytosol] + (R)-Pantothenate [cytosol]
   Genes: panF [UM146_00075]

232. L-proline transport via ABC system (periplasm)
   ATP [cytosol] + H2O [cytosol] + L-Proline [periplasm] → ADP [cytosol] + H+ [cytosol] + Phosphate [cytosol] + L-Proline [cytosol]
   Genes: UM146_03195 and UM146_03190 and proX [UM146_03185]

233. L-proline reversible transport via proton symport (periplasm)
   H+ [periplasm] + L-Proline [periplasm] ⇌ H+ [cytosol] + L-Proline [cytosol]
   Genes: UM146_20790

234. Propanal transport via channel (periplasm)
   Propanal [cytosol] ⇌ Propanal [periplasm]

235. Na+/Propionate symporter (periplasm)
   Sodium [periplasm] + Propionate (n-C3:0) [periplasm] → Sodium [cytosol] + Propionate (n-C3:0) [cytosol]
   Genes: UM146_12530

236. Na+/Proline-L symporter (periplasm)
   Sodium [periplasm] + L-Proline [periplasm] → Sodium [cytosol] + L-Proline [cytosol]
   Genes: UM146_12530

237. Quinate transport (periplasm)
   Quinate [periplasm] ⇌ Quinate [cytosol]

238. 3-phenylpropionate transport via proton symport, reversible (periplasm)
   H+ [periplasm] + Phenylpropanoate [periplasm] ⇌ H+ [cytosol] + Phenylpropanoate [cytosol]
   Genes: UM146_04010

239. D-ribose transport via ABC system (periplasm), EC 3.6.3.17
   ATP [cytosol] + H2O [cytosol] + D-Ribose [periplasm] → ADP [cytosol] + H+ [cytosol] + Phosphate [cytosol] + D-Ribose [cytosol]
   Genes: (UM146_21415 and UM146_21400 and UM146_21405 and UM146_21410) or (UM146_18935 and UM146_18945 and rbsC [UM146_18940] and UM146_18930) or (UM146_20670 and UM146_20675 and alsC)

240. L-Prolinylglycine (Pro-Gly) transport via ABC system (periplasm)
   ATP [cytosol] + H2O [cytosol] + L-Prolinylglycine [periplasm] → ADP [cytosol] + H+ [cytosol] + Phosphate [cytosol] + L-Prolinylglycine [cytosol]
   Genes: UM146_17890 and UM146_17885 and UM146_17880 and dppD [UM146_17875] and dppF [UM146_17870]

241. L-rhamnose transport via proton symport (periplasm)
   H+ [periplasm] + L-Rhamnose [periplasm] → H+ [cytosol] + L-Rhamnose [cytosol]
   Genes: UM146_19765

242. D-sorbitol transport via PEP:Pyr PTS (periplasm)
   Phosphoenolpyruvate [cytosol] + D-Sorbitol [periplasm] → Pyruvate [cytosol] + D-Sorbitol 6-phosphate [cytosol]
   Genes: UM146_04545 and UM146_04540 and UM146_03080 and UM146_03070 and UM146_03075

243. Shikimate transport in via proton symport (periplasm)
   H+ [periplasm] + Shikimate [periplasm] → H+ [cytosol] + Shikimate [cytosol]
   Genes: UM146_07230

244. L-serine reversible transport via proton symport (periplasm)
   H+ [periplasm] + L-Serine [periplasm] ⇌ H+ [cytosol] + L-Serine [cytosol]
   Genes: UM146_02585 or UM146_00750

245. L-serine via sodium symport (periplasm)
   Sodium [periplasm] + L-Serine [periplasm] → Sodium [cytosol] + L-Serine [cytosol]
   Genes: UM146_00870

246. D-tartrate transport via proton symport (3 H) (periplasm)
   3 H+ [periplasm] + D-tartrate [periplasm] → 3 H+ [cytosol] + D-tartrate [cytosol]
   Genes: UM146_20850

247. Taurine transport via ABC system (periplasm), EC 3.6.3.36
   ATP [cytosol] + H2O [cytosol] + Taurine [periplasm] → ADP [cytosol] + H+ [cytosol] + Phosphate [cytosol] + Taurine [cytosol]
   Genes: tauA [UM146_15535] and tauB [UM146_15530] and UM146_15525

248. Sucrose transport via PEP:Pyr  (periplasm)
   Phosphoenolpyruvate [cytosol] + Sucrose [periplasm] → Pyruvate [cytosol] + Sucrose 6-phosphate [cytosol]
   Genes: UM146_04535 and murP [UM146_04485] and UM146_04545 and UM146_04540

249. Sulfoacetate transport via ABC system (periplasm)
   ATP [cytosol] + H2O [cytosol] + Sulfoacetate [periplasm] → ADP [cytosol] + H+ [cytosol] + Phosphate [cytosol] + Sulfoacetate [cytosol]
   Genes: ssuA and ssuB [UM146_12880] and ssuC [UM146_12875]

250. Thiol:disulfide reductase (DsbC)
   Protein disulfide isomerase II (oxidized) [periplasm] + Fused thiol:disulfide interchange protein (reduced) [cytosol] → Protein disulfide isomerase II (reduced) [periplasm] + Fused thiol:disulfide interchange protein (oxidized) [cytosol]
   Genes: UM146_02055 and dipZ [UM146_20920]

251. Thiol:disulfide reductase (DsbG)
   Fused thiol:disulfide interchange protein (reduced) [cytosol] + Periplasmic disulfide isomerase/thiol-disulphide oxidase (oxidized) [periplasm] → Fused thiol:disulfide interchange protein (oxidized) [cytosol] + Periplasmic disulfide isomerase/thiol-disulphide oxidase (reduced) [periplasm]
   Genes: dipZ [UM146_20920] and dsbG [UM146_14480]

252. Thymidine transport in via proton symport (periplasm)
   H+ [periplasm] + Thymidine [periplasm] → H+ [cytosol] + Thymidine [cytosol]
   Genes: UM146_04635 or UM146_01690

253. Thymidine transport in via proton symport (periplasm)
   H+ [periplasm] + Thymidine [periplasm] ⇌ H+ [cytosol] + Thymidine [cytosol]
   Genes: UM146_04595

254. Thiamine transport via ABC system (periplasm)
   ATP [cytosol] + H2O [cytosol] + Thiamin [periplasm] → ADP [cytosol] + H+ [cytosol] + Phosphate [cytosol] + Thiamin [cytosol]
   Genes: tbpA [UM146_23135] and thiP [UM146_23130] and thiQ [UM146_23125]

255. Trehalose transport via PEP:Pyr PTS (periplasm), EC 2.7.1.69
   Phosphoenolpyruvate [cytosol] + Trehalose [periplasm] → Pyruvate [cytosol] + Alpha,alpha'-Trehalose 6-phosphate [cytosol]
   Genes: UM146_04535 and UM146_04545 and UM146_04540 and UM146_21465

256. Thymine transport out via proton antiport (periplasm)
   H+ [periplasm] + Thymine [cytosol] → H+ [cytosol] + Thymine [periplasm]

257. L-tryptophan reversible transport via proton symport (periplasm)
   H+ [periplasm] + L-Tryptophan [periplasm] ⇌ H+ [cytosol] + L-Tryptophan [cytosol]
   Genes: UM146_00565 or UM146_18735 or UM146_09675 or UM146_23340

258. L-tyrosine reversible transport via proton symport (periplasm)
   H+ [periplasm] + L-Tyrosine [periplasm] ⇌ H+ [cytosol] + L-Tyrosine [cytosol]
   Genes: UM146_09675 or UM146_07635 or UM146_23340 or UM146_14635

259. L-valine transport via ABC system (periplasm)
   ATP [cytosol] + H2O [cytosol] + L-Valine [periplasm] → ADP [cytosol] + H+ [cytosol] + Phosphate [cytosol] + L-Valine [cytosol]
   Genes: livF [UM146_17360] and livG [UM146_17365] and UM146_17375 and UM146_17395 and livM [UM146_17370]

260. L-valine reversible transport via proton symport (periplasm)
   H+ [periplasm] + L-Valine [periplasm] ⇌ H+ [cytosol] + L-Valine [cytosol]
   Genes: UM146_15355 or (UM146_03170 and UM146_03175)

261. Putrescine transport via ABC system (periplasm), EC 3.6.3.31
   ATP [cytosol] + H2O [cytosol] + Putrescine [periplasm] → ADP [cytosol] + H+ [cytosol] + Phosphate [cytosol] + Putrescine [cytosol]
   Genes: (UM146_13380 and potG [UM146_13375] and UM146_13370 and UM146_13365) or (potA [UM146_11690] and potB [UM146_11695] and potC [UM146_11700] and potD [UM146_11705]) or (UM146_09825 and UM146_09820 and UM146_09815 and UM146_09810)

262. Putrescine/ornithine antiporter (periplasm)
   Ornithine [cytosol] + Putrescine [periplasm] ⇌ Ornithine [periplasm] + Putrescine [cytosol]
   Genes: potE [UM146_14110]

263. Arginine/ornithine antiporter (periplasm)
   L-Arginine [periplasm] + Ornithine [cytosol] ⇌ L-Arginine [cytosol] + Ornithine [periplasm]
   Genes: UM146_09140

264. Arginine/agmatine antiport (periplasm)
   Agmatine [cytosol] + L-Arginine [periplasm] ⇌ Agmatine [periplasm] + L-Arginine [cytosol]
   Genes: UM146_20810

265. L-arginine transport out via proton antiport (cytoplasm to periplasm)
   L-Arginine [cytosol] + H+ [periplasm] → L-Arginine [periplasm] + H+ [cytosol]
   Genes: UM146_01930

266. L-arginine transport via ABC system (periplasm), EC 3.6.3.21
   L-Arginine [periplasm] + ATP [cytosol] + H2O [cytosol] → ADP [cytosol] + L-Arginine [cytosol] + H+ [cytosol] + Phosphate [cytosol]
   Genes: (UM146_05260 and UM146_05275 and UM146_05280 and UM146_05270) or (UM146_13335 and UM146_13350 and artM [UM146_13345] and artP [UM146_13330] and UM146_13340)

267. Ornithine transport via ABC system (periplasm), EC 3.6.3.21
   ATP [cytosol] + H2O [cytosol] + Ornithine [periplasm] → ADP [cytosol] + H+ [cytosol] + Ornithine [cytosol] + Phosphate [cytosol]
   Genes: UM146_05260 and UM146_05275 and UM146_05280 and UM146_05270

268. Xanthine transport in via proton symport (periplasm)
   H+ [periplasm] + Xanthine [periplasm] → H+ [cytosol] + Xanthine [cytosol]
   Genes: UM146_18425 or UM146_02110

269. Xanthine reversible transport (periplasm)
   Xanthine [periplasm] ⇌ Xanthine [cytosol]

270. Putrescine transport in via proton symport
   H+ [periplasm] + Putrescine [periplasm] → H+ [cytosol] + Putrescine [cytosol]
   Genes: puuP or potE [UM146_14110]

271. Xanthosine transport via proton symport (periplasm)
   H+ [periplasm] + Xanthosine [periplasm] ⇌ H+ [cytosol] + Xanthosine [cytosol]
   Genes: UM146_04595

272. Uracil transport in via proton symport (periplasm)
   H+ [periplasm] + Uracil [periplasm] → H+ [cytosol] + Uracil [cytosol]
   Genes: UM146_04240

273. Uracil transport in via proton symport (periplasm)
   H+ [periplasm] + Uracil [periplasm] ⇌ H+ [cytosol] + Uracil [cytosol]
   Genes: UM146_12580

274. L-xylulose transport in via proton symport (periplasm)
   H+ [periplasm] + L-Xylulose [periplasm] → H+ [cytosol] + L-Xylulose [cytosol]
   Genes: UM146_18060 and UM146_18065 and yiaO

275. D-xylose transport via ABC system (periplasm)
   ATP [cytosol] + H2O [cytosol] + D-Xylose [periplasm] → ADP [cytosol] + H+ [cytosol] + Phosphate [cytosol] + D-Xylose [cytosol]
   Genes: xylF [UM146_18000] and UM146_18005 and UM146_18010

276. Urea transport via facilitate diffusion (periplasm)
   Urea [periplasm] ⇌ Urea [cytosol]
   Genes: UM146_19865

277. Uridine transport in via proton symport (periplasm)
   H+ [periplasm] + Uridine [periplasm] → H+ [cytosol] + Uridine [cytosol]
   Genes: UM146_04635 or UM146_01690

278. Uridine transport in via proton symport (periplasm)
   H+ [periplasm] + Uridine [periplasm] ⇌ H+ [cytosol] + Uridine [cytosol]
   Genes: UM146_04595

279. Pyridoxamine import
   Pyridoxamine [periplasm] → Pyridoxamine [cytosol]

280. Pyridoxine import
   Pyridoxine [periplasm] → Pyridoxine [cytosol]

281. 4-hydroxy-L-threonine transport
   4-Hydroxy-L-threonine [periplasm] + H+ [periplasm] ⇌ 4-Hydroxy-L-threonine [cytosol] + H+ [cytosol]
   Genes: UM146_00750

282. Pyridoxal import
   Pyridoxal [periplasm] → Pyridoxal [cytosol]

283. 1-deoxy-d-xyluose transport
   1-deoxy-D-xylulose [periplasm] + H+ [periplasm] → 1-deoxy-D-xylulose [cytosol] + H+ [cytosol]

284. N-Acetyl-D-galactosamine transport via PEP:Pyr PTS  (periplasm)
   N-Acetyl-D-galactosamine [periplasm] + Phosphoenolpyruvate [cytosol] → N Acetyl D galactosamine 6 phosphate [cytosol] + Pyruvate [cytosol]
   Genes: UM146_00695 and UM146_00690 and UM146_00685 and UM146_00680 and UM146_00675

285. L-arabinose transport via ABC system (periplasm), EC 3.6.3.17
   L-Arabinose [periplasm] + ATP [cytosol] + H2O [cytosol] → ADP [cytosol] + L-Arabinose [cytosol] + H+ [cytosol] + Phosphate [cytosol]
   Genes: UM146_07665 and araG [UM146_07670] and araH [UM146_07675]

286. L-arabinose transport via proton symport (periplasm)
   L-Arabinose [periplasm] + H+ [periplasm] ⇌ L-Arabinose [cytosol] + H+ [cytosol]
   Genes: UM146_02220

287. L-arabinose transport via proton antiport (periplasm)
   L-Arabinose [cytosol] + H+ [periplasm] → L-Arabinose [periplasm] + H+ [cytosol]
   Genes: UM146_09380

288. Lysine/Cadaverine antiporter (periplasm)
   1,5-Diaminopentane [cytosol] + H+ [periplasm] + L-Lysine [periplasm] → 1,5-Diaminopentane [periplasm] + H+ [cytosol] + L-Lysine [cytosol]
   Genes: cadB [UM146_20900]

289. L-lysine transport out via proton antiport (cytoplasm to periplasm)
   H+ [periplasm] + L-Lysine [cytosol] → H+ [cytosol] + L-Lysine [periplasm]
   Genes: UM146_01930

290. L-lysine transport via ABC system (periplasm), EC 3.6.3.21
   ATP [cytosol] + H2O [cytosol] + L-Lysine [periplasm] → ADP [cytosol] + H+ [cytosol] + L-Lysine [cytosol] + Phosphate [cytosol]
   Genes: UM146_05260 and UM146_05275 and UM146_05280 and UM146_05270

291. L-lysine transport in via proton symport (periplasm)
   H+ [periplasm] + L-Lysine [periplasm] → H+ [cytosol] + L-Lysine [cytosol]
   Genes: UM146_06010

292. D-carnitine transport via ABC system (periplasm)
   ATP [cytosol] + D-Carnitine [periplasm] + H2O [cytosol] → ADP [cytosol] + D-Carnitine [cytosol] + H+ [cytosol] + Phosphate [cytosol]
   Genes: UM146_03195 and UM146_03190 and proX [UM146_03185]

293. D-carnitine outward transport (H+ antiport)
   D-Carnitine [periplasm] + H+ [periplasm] ⇌ D-Carnitine [cytosol] + H+ [cytosol]
   Genes: UM146_20790

294. L-carnitine/D-carnitine antiporter (periplasm)
   D-Carnitine [cytosol] + L-Carnitine [periplasm] → D-Carnitine [periplasm] + L-Carnitine [cytosol]
   Genes: UM146_22980

295. L-cysteine export via ABC system (cytoplasm to periplasm), EC 3.6.3.21
   ATP [cytosol] + L-Cysteine [cytosol] + H2O [cytosol] → ADP [cytosol] + L-Cysteine [periplasm] + H+ [cytosol] + Phosphate [cytosol]
   Genes: UM146_13105 and UM146_13100

296. L-cysteine uptake via ABC system (periplasm), EC 3.6.3.21
   ATP [cytosol] + L-Cysteine [periplasm] + H2O [cytosol] → ADP [cytosol] + L-Cysteine [cytosol] + H+ [cytosol] + Phosphate [cytosol]

297. L-cysteine export via facilitated transport
   L-Cysteine [cytosol] → L-Cysteine [periplasm]
   Genes: UM146_03825 or UM146_09325

298. Citrate transport out via proton antiport (periplasm)
   Citrate [cytosol] + H+ [periplasm] → Citrate [periplasm] + H+ [cytosol]

299. Citrate transport via succinate antiport (periplasm)
   Citrate [periplasm] + Succinate [cytosol] → Citrate [cytosol] + Succinate [periplasm]
   Genes: UM146_14450

300. Succinate transport via proton symport (2 H) (periplasm)
   2 H+ [periplasm] + Succinate [periplasm] → 2 H+ [cytosol] + Succinate [cytosol]
   Genes: UM146_17795

301. Succinate:aspartate antiporter (periplasm)
   L-Aspartate [periplasm] + Succinate [cytosol] → L-Aspartate [cytosol] + Succinate [periplasm]
   Genes: UM146_20930 or UM146_20850 or dcuC [UM146_14405] Closed in the default model.

302. Succintate transport via proton symport (3 H) (periplasm)
   3 H+ [periplasm] + Succinate [periplasm] → 3 H+ [cytosol] + Succinate [cytosol]
   Genes: UM146_20850 or UM146_20930

303. Tartrate/succinate antiporter (periplasm)
   Succinate [cytosol] + L-tartrate [periplasm] ⇌ Succinate [periplasm] + L-tartrate [cytosol]
   Genes: UM146_00985

304. Succinate transport out via proton antiport (periplasm)
   H+ [periplasm] + Succinate [cytosol] → H+ [cytosol] + Succinate [periplasm]

305. Succinate:fumarate antiporter (periplasm)
   Fumarate [periplasm] + Succinate [cytosol] → Fumarate [cytosol] + Succinate [periplasm]
   Genes: UM146_20850 or dcuC [UM146_14405] or UM146_20930 Closed in the default model.

306. Succinate:malate antiporter (periplasm)
   L-Malate [periplasm] + Succinate [cytosol] → L-Malate [cytosol] + Succinate [periplasm]
   Genes: UM146_20930 or UM146_20850 or dcuC [UM146_14405] Closed in the default model.

307. L-malate transport out via proton antiport (periplasm)
   H+ [periplasm] + L-Malate [cytosol] → H+ [cytosol] + L-Malate [periplasm]

308. Malate transport via proton symport (2 H) (periplasm)
   2 H+ [periplasm] + L-Malate [periplasm] → 2 H+ [cytosol] + L-Malate [cytosol]
   Genes: UM146_17795

309. Malate transport via proton symport (3 H) (periplasm)
   3 H+ [periplasm] + L-Malate [periplasm] → 3 H+ [cytosol] + L-Malate [cytosol]
   Genes: UM146_20850 or UM146_20930

310. Succinate:D-tartrate antiporter (periplasm)
   Succinate [cytosol] + D-tartrate [periplasm] → Succinate [periplasm] + D-tartrate [cytosol]
   Genes: UM146_20850 Closed in the default model.

311. Formate transport via proton symport (uptake only, periplasm)
   Formate [periplasm] + H+ [periplasm] → Formate [cytosol] + H+ [cytosol]
   Genes: UM146_13030

312. Formate transport via diffusion (cytoplasm to periplasm)
   Formate [cytosol] → Formate [periplasm]
   Genes: UM146_13030

313. Glutathione export via ABC system (cytoplasm to periplasm)
   ATP [cytosol] + Reduced glutathione [cytosol] + H2O [cytosol] → ADP [cytosol] + Reduced glutathione [periplasm] + H+ [cytosol] + Phosphate [cytosol]
   Genes: UM146_13105 and UM146_13100

314. Reduced glutathione via ABC system (periplasm)
   ATP [cytosol] + Reduced glutathione [periplasm] + H2O [cytosol] → ADP [cytosol] + Reduced glutathione [cytosol] + H+ [cytosol] + Phosphate [cytosol]
   Genes: UM146_13505 and UM146_13500 and UM146_13495 and UM146_13490

315. Lactose transport via proton aniport (periplasm)
   H+ [periplasm] + Lactose [cytosol] → H+ [cytosol] + Lactose [periplasm]
   Genes: UM146_05945 or UM146_09380

316. Lactose transport via proton symport (periplasm)
   H+ [periplasm] + Lactose [periplasm] ⇌ H+ [cytosol] + Lactose [cytosol]
   Genes: lacY [UM146_15590]

317. Spermidine transport via ABC system (periplasm), EC 3.6.3.31
   ATP [cytosol] + H2O [cytosol] + Spermidine [periplasm] → ADP [cytosol] + H+ [cytosol] + Phosphate [cytosol] + Spermidine [cytosol]
   Genes: (potA [UM146_11690] and potB [UM146_11695] and potC [UM146_11700] and potD [UM146_11705]) or (UM146_09825 and UM146_09820 and UM146_09815 and UM146_09810)

318. Spermidine transport out via proton antiport (periplasm)
   H+ [periplasm] + Spermidine [cytosol] → H+ [cytosol] + Spermidine [periplasm]
   Genes: UM146_09170 and UM146_09165

319. L-threonine transport via ABC system (periplasm)
   ATP [cytosol] + H2O [cytosol] + L-Threonine [periplasm] → ADP [cytosol] + H+ [cytosol] + Phosphate [cytosol] + L-Threonine [cytosol]
   Genes: livF [UM146_17360] and livG [UM146_17365] and UM146_17375 and UM146_17395 and livM [UM146_17370]

320. L-threonine efflux transport via proton antiport (periplasm)
   H+ [periplasm] + L-Threonine [cytosol] → H+ [cytosol] + L-Threonine [periplasm]
   Genes: UM146_13580 or UM146_19250

321. L-threonine reversible transport via proton symport (periplasm)
   H+ [periplasm] + L-Threonine [periplasm] ⇌ H+ [cytosol] + L-Threonine [cytosol]
   Genes: UM146_00750

322. L-threonine  via sodium symport (periplasm)
   Sodium [periplasm] + L-Threonine [periplasm] → Sodium [cytosol] + L-Threonine [cytosol]
   Genes: UM146_00870

323. D-arabinose transport via proton antiport (periplasm)
   D Arabinose [cytosol] + H+ [periplasm] → D Arabinose [periplasm] + H+ [cytosol]
   Genes: UM146_09380

324. D-arabinose transport via proton symport (periplasm)
   D Arabinose [periplasm] + H+ [periplasm] ⇌ D Arabinose [cytosol] + H+ [cytosol]
   Genes: UM146_02220

325. D-arabinose transport via ABC system (periplasm)
   D Arabinose [periplasm] + ATP [cytosol] + H2O [cytosol] → ADP [cytosol] + D Arabinose [cytosol] + H+ [cytosol] + Phosphate [cytosol]
   Genes: UM146_07665 and araG [UM146_07670] and araH [UM146_07675]

Subsystem: Transport, Inner Membrane